(+)-Cassythicine
KEGG compound C09389

Properties:
Formula: C19H19NO4
Exact mass: 325.1314
Mol weight: 325.36

Classification:
Phytochemical compounds > Alkaloids > Alkaloids derived from tyrosine > Isoquinoline alkaloids

Cross-references:
CAS: 5890-28-8
PubChem: 11580
ChEBI: 17
KNApSAcK: C00001834
J-GLOBAL: J666.098C
